SLC25A4 (Homo sapiens): relations recorded in PhosphoSitePlus

SLC25A4 has its phosphorylation controlled by LCK [PMID 20007455, 20833797, 24349301]; SRC [PMID 20007455, 20833797, 24349301].